DDX23: innate immunity interactions
Curated in InnateDB. Organism: Homo sapiens.

SUZ12 physically associates with DDX23 (physical association). anti bait coimmunoprecipitation, epithelial cell, prostate gland, PMID 24457600